MNXR205273: reaction in the MetaNetX namespace

Reaction: H(+) + prostaglandin E2 = 5-trans-PGA2 + H2O
Mass and charge balanced.
Compounds:
- H(+) (MNXM1; mnx:PROTON), H, charge 1, SMILES [H+]
- prostaglandin E2 (MNXM661; chebi:606564), C20H31O5, charge -1, SMILES CCCCC[C@H](O)/C=C/[C@H]1[C@H](O)CC(=O)[C@@H]1C/C=C\CCCC(=O)[O-]
- 5-trans-PGA2 (MNXM38302; chebi:184988), C20H30O4, charge 0, SMILES CCCCC[C@H](O)/C=C/[C@H]1C=CC(=O)[C@@H]1C/C=C/CCCC(=O)O
- H2O (WATER; mnx:WATER), H2O, charge 0, SMILES [H]O[H]

The same reaction in each source database:
- VMH HMR_1321: Water + prostaglandin-a2 => prostaglandin E2(1-)
- VMH RE2078M: prostaglandin E2(1-) => Water + prostaglandin-a2
